RHEA:71075: L-cystine(out) + L-arginine(in) = L-cystine(in) + L-arginine(out)

Participants:
- L-cystine [L-cystine zwitterion] (outside): CHEBI:35491; formula C6H12N2O4S2, charge 0; SMILES [NH3+][C@@H](CSSC[C@H]([NH3+])C(=O)[O-])C(=O)[O-]
- L-arginine [L-argininium(1+)] (inside): CHEBI:32682; formula C6H15N4O2, charge 1; SMILES NC(=[NH2+])NCCC[C@H]([NH3+])C(=O)[O-]
- L-cystine [L-cystine zwitterion] (inside): CHEBI:35491; formula C6H12N2O4S2, charge 0; SMILES [NH3+][C@@H](CSSC[C@H]([NH3+])C(=O)[O-])C(=O)[O-]
- L-arginine [L-argininium(1+)] (outside): CHEBI:32682; formula C6H15N4O2, charge 1; SMILES NC(=[NH2+])NCCC[C@H]([NH3+])C(=O)[O-]
Reaction SMILES (left to right): [NH3+][C@@H](CSSC[C@H]([NH3+])C(=O)[O-])C(=O)[O-].NC(=[NH2+])NCCC[C@H]([NH3+])C(=O)[O-]>>[NH3+][C@@H](CSSC[C@H]([NH3+])C(=O)[O-])C(=O)[O-].NC(=[NH2+])NCCC[C@H]([NH3+])C(=O)[O-]
Status: approved, transport across a membrane, chemically balanced.
Gene Ontology function: GO:0180009 broad specificity neutral L-amino acid:basic L-amino acid antiporter activity

Enzymes curated in Swiss-Prot (4 proteins, 4 organisms):
- Homo sapiens (Human): SLC7A9, b(0,+)-type amino acid transporter 1 (P82251; physiological direction left-to-right; experimental; PMID:8663357)
- Mus musculus (Mouse): Slc7a9, b(0,+)-type amino acid transporter 1 (Q9QXA6; physiological direction left-to-right; by similarity)
- Oryctolagus cuniculus (Rabbit): SLC7A9, b(0,+)-type amino acid transporter 1 (Q9N1R6; physiological direction left-to-right; by similarity)
- Rattus norvegicus (Rat): Slc7a9, b(0,+)-type amino acid transporter 1 (P82252; physiological direction left-to-right; by similarity)

Literature: PMID:8631857, PMID:8663357
